A biosynthetic gene cluster
Organism: Amesia nigricolor (NCBI taxon 1934353)
Biosynthetic class: PKS; NRPS, Type I
Locus: SRKS01000003.1, positions 4245000-4276000
Annotation: completeness unknown, quality questionable, entry retired (Missing gene annotations).

Assembly line
Module Unk01 on cseA (NRPS type1): adenylation selecting phenylalanine [Structure-based inference [PMID 30983364]]

References: PMID 30983364, doi:10.1021/acs.orglett.9b01065

This cluster makes chaetoconvosins B, chaetoconvosins A, chamiside A, naematolin (MIBiG BGC0002247).

Compounds
- chaetoconvosins B: SMILES [H][C@@]1([C@H](C2=CC=CC=C2)C(N3C)=O)[C@H](C)C(C)=C[C@@]([C@]14C3=O)(O)[C@]5([H])C([C@@]6(O)[C@@H](C)C[C@@H](C)C[C@]5(C)O6)C4=O
- chaetoconvosins A: SMILES [H][C@@]1([C@H](C2=CC=CC=C2)C(N3C)=O)[C@H](C)C(C)=CC([C@]14C3=O)[C@]5([H])C([C@@]6(O)[C@@H](C)C[C@@H](C)C[C@]5(C)O6)C4=O
- chamiside A: SMILES CC1=C[C@@]2(O)[C@@H]([C@]3(C)C[C@H](C)C[C@H](C)C(=O)O3)CC(=O)[C@]23C(=O)N(C)C(=O)[C@@H](C2=CC=CC=C2)[C@@H]3[C@@H]1C; database ids npatlas:NPA026776
- naematolin: SMILES O=C1C(OC(C)=O)/C=C([C@H]([C@H](C2C(C[C@@H]2C1=C)(C)C)O)O)/C